L-histidine biosynthesis (MetaCyc pathway; reactions matched in BKMS-react)

- histidinol-phosphatase (EC 3.1.3.15) [Saccharomyces cerevisiae S288C HIS2; Escherichia coli K-12 hisB; Arabidopsis thaliana HISN7; Bacillus subtilis subsp. subtilis str. 168 hisK]; acid phosphatase (EC 3.1.3.2) [Homo sapiens ACP7, ACP5, ACP1, ACP2, ACP3; Mus musculus Acp7, Acp5, Acp1, Acp2, Acp3; Saccharomyces cerevisiae S288C PHO3, PHO5, PHO11, PHO12, DIA3, LTP1; Escherichia coli K-12 aphA; Arabidopsis thaliana PAP10, PAP11, PAP12, PAP13, PAP15, PAP17, PAP18, PAP19, PAP20, PAP21, PAP22, PAP23]: L-histidinol phosphate + H2O = L-histidinol + phosphate
   note: natural substrates
   ids: KEGG R03013; MetaCyc HISTIDPHOS-RXN; SABIO-RK 2863; BRENDA BR19199
- histidinol-phosphate transaminase (EC 2.6.1.9) [Saccharomyces cerevisiae S288C HIS5; Escherichia coli K-12 hisC; Arabidopsis thaliana HISN6A, HISN6B; Bacillus subtilis subsp. subtilis str. 168 hisC]: L-histidinol phosphate + 2-oxoglutarate = 3-(imidazol-4-yl)-2-oxopropyl phosphate + L-glutamate
   note: natural substrates
   ids: KEGG R03243; MetaCyc HISTAMINOTRANS-RXN; SABIO-RK 3064; BRENDA BR47443
- phosphoribosyl-ATP diphosphatase (EC 3.6.1.31) [Saccharomyces cerevisiae S288C HIS4; Escherichia coli K-12 hisI; Arabidopsis thaliana HISN2; Bacillus subtilis subsp. subtilis str. 168 hisI]: 1-(5-phospho-beta-D-ribosyl)-ATP + H2O = 1-(5-phospho-beta-D-ribosyl)-AMP + diphosphate
   note: natural substrates
   ids: KEGG R04035; MetaCyc HISTPRATPHYD-RXN; BRENDA BR22771
- ATP phosphoribosyltransferase (EC 2.4.2.17) [Saccharomyces cerevisiae S288C HIS1; Escherichia coli K-12 hisG; Arabidopsis thaliana HISN1A, HISN1B; Bacillus subtilis subsp. subtilis str. 168 hisG]: 1-(5-phospho-beta-D-ribosyl)-ATP + diphosphate = ATP + 5-phospho-alpha-D-ribose 1-diphosphate
   note: natural substrates
   ids: KEGG R01071; MetaCyc ATPPHOSPHORIBOSYLTRANS-RXN; BRENDA BR47479
- imidazoleglycerol-phosphate dehydratase (EC 4.2.1.19) [Saccharomyces cerevisiae S288C HIS3; Escherichia coli K-12 hisB; Arabidopsis thaliana HISN5A, HISN5B; Bacillus subtilis subsp. subtilis str. 168 hisB]: D-erythro-1-(imidazol-4-yl)glycerol 3-phosphate = 3-(imidazol-4-yl)-2-oxopropyl phosphate + H2O
   note: natural substrates
   ids: KEGG R03457; MetaCyc IMIDPHOSDEHYD-RXN; BRENDA BR404
- imidazole glycerol phosphate synthase (EC 4.3.1.B2); imidazole glycerol-phosphate synthase (EC 4.3.2.10) [Saccharomyces cerevisiae S288C HIS7; Escherichia coli K-12 hisH, hisF; Arabidopsis thaliana HISN4; Bacillus subtilis subsp. subtilis str. 168 hisH, hisF];  (EC 2.4.2): N1-[(5'-phosphoribulosyl)formimino]-5-aminoimidazole-4-carboxamido-1-beta-D-ribofuranosyl 5'-phosphate + L-glutamine = L-glutamate + D-erythro-1-(imidazol-4-yl)glycerol phosphate + 5-amino-1-(5-phospho-D-ribosyl)imidazole-4-carboxamide
   note: two-step reaction (see R00256+R12152); natural substrates
   ids: KEGG R04558; MetaCyc GLUTAMIDOTRANS-RXN; SABIO-RK 4234; BRENDA BR51141,BR52465
- 1-(5-phosphoribosyl)-5-[(5-phosphoribosylamino)methylideneamino]imidazole-4-carboxamide isomerase (EC 5.3.1.16) [Saccharomyces cerevisiae S288C HIS6; Escherichia coli K-12 hisA; Arabidopsis thaliana HISN3; Bacillus subtilis subsp. subtilis str. 168 hisA]: N-(5'-Phospho-D-ribosylformimino)-5-amino-1-(5''-phospho-D-ribosyl)-4-imidazolecarboxamide = N-(5'-Phospho-D-1-ribulosylformimino)-5-amino-1-(5''-phospho-D-ribosyl)-4-imidazolecarboxamide
   note: natural substrates
   ids: KEGG R04640; MetaCyc PRIBFAICARPISOM-RXN; SABIO-RK 4302; BRENDA BR225,BS1029
- no enzyme assigned; histidinol dehydrogenase (EC 1.1.1.23) [Saccharomyces cerevisiae S288C HIS4; Escherichia coli K-12 hisD; Arabidopsis thaliana HISN8; Bacillus subtilis subsp. subtilis str. 168 hisD]: L-histidinol + NAD+ = L-histidinal + NADH + H+
   note: first step of two-step reaction (R01158, R03012+R01163)   subsequently R01163; This subreaction of |FRAME: RXN-8001| is reversible per |CITS: [8037463]|.; natural substrates
   ids: KEGG R03012; MetaCyc HISTOLDEHYD-RXN; BRENDA BS371011
- phosphoribosyl-AMP cyclohydrolase (EC 3.5.4.19) [Saccharomyces cerevisiae S288C HIS4; Escherichia coli K-12 hisI; Arabidopsis thaliana HISN2; Bacillus subtilis subsp. subtilis str. 168 hisI]: 1-(5-phospho-beta-D-ribosyl)-AMP + H2O = 1-(5-phospho-beta-D-ribosyl)-5-[(5-phospho-beta-D-ribosylamino)methylideneamino]imidazole-4-carboxamide
   note: natural substrates
   ids: KEGG R04037; MetaCyc HISTCYCLOHYD-RXN; BRENDA BR26113
- no enzyme assigned; histidinol dehydrogenase (EC 1.1.1.23) [Saccharomyces cerevisiae S288C HIS4; Escherichia coli K-12 hisD; Arabidopsis thaliana HISN8; Bacillus subtilis subsp. subtilis str. 168 hisD]: L-histidinal + NAD+ + H2O = L-histidine + NADH + H+
   note: second step of two-step reaction (R01158, R03012+R01163)   following after R03012; This subreaction of |FRAME: RXN-8001| is physiologically irreversible per |CITS: [8037463]|.; natural substrates
   ids: KEGG R01163; MetaCyc HISTALDEHYD-RXN; BRENDA BS187855
Gene names in square brackets are Swiss-Prot proteins with that EC number.